# hsa-miR-622

Organism: Homo sapiens
Source: DIANA-TarBase

Experimentally supported targets (89):
- AFAP1 (actin filament associated protein 1)
- AHNAK (AHNAK nucleoprotein)
- AMOTL2 (angiomotin like 2)
- ARFGEF2 (ARF guanine nucleotide exchange factor 2)
- ATL3 (atlastin GTPase 3)
- ATM (ATM serine/threonine kinase)
- BCAT1 (branched chain amino acid transaminase 1)
- BLTP1 (bridge-like lipid transfer protein family member 1)
- BOD1L1 (biorientation of chromosomes in cell division 1 like 1)
- CCNI (cyclin I)
- COG4 (component of oligomeric golgi complex 4)
- COPA (coat protein complex I subunit alpha)
- CORO1C (coronin 1C)
- CSDE1 (cold shock domain containing E1)
- DNAJA1 (DnaJ heat shock protein family (Hsp40) member A1)
- DSP (desmoplakin)
- DST (dystonin)
- EGFR (epidermal growth factor receptor)
- EIF3A (eukaryotic translation initiation factor 3 subunit A)
- EMP1 (epithelial membrane protein 1)
- ERRFI1 (ERBB receptor feedback inhibitor 1)
- FGF2 (fibroblast growth factor 2)
- FOXK2 (forkhead box K2)
- FXR1 (FMR1 autosomal homolog 1)
- GNG4 (G protein subunit gamma 4)
- GRB10 (growth factor receptor bound protein 10)
- H3C4 (H3 clustered histone 4)
- HDGF (heparin binding growth factor)
- HIVEP2 (HIVEP zinc finger 2)
- HMGA2 (high mobility group AT-hook 2)
- IARS2 (isoleucyl-tRNA synthetase 2, mitochondrial)
- IL1R1 (interleukin 1 receptor type 1)
- IL24 (interleukin 24)
- IPO5 (importin 5)
- KIF1B (kinesin family member 1B)
- KIF20A (kinesin family member 20A)
- KMT2D (lysine methyltransferase 2D)
- KPNA4 (karyopherin subunit alpha 4)
- KRAS (KRas proto-oncogene, GTPase)
- MAP3K2 (mitogen-activated protein kinase kinase kinase 2)
- MAP4K4 (mitogen-activated protein kinase kinase kinase kinase 4)
- MBNL1 (muscleblind like splicing regulator 1)
- MCL1 (MCL1 apoptosis regulator, BCL2 family member)
- MIB2 (MIB E3 ubiquitin protein ligase 2)
- MNT (MAX network transcriptional repressor)
- NCBP2 (nuclear cap binding protein subunit 2)
- NDUFS1 (NADH:ubiquinone oxidoreductase core subunit S1)
- NEDD4L (NEDD4 like E3 ubiquitin protein ligase)
- NOP56 (NOP56 ribonucleoprotein)
- NOTCH2 (notch receptor 2)
- NR3C1 (nuclear receptor subfamily 3 group C member 1)
- NUDT21 (nudix hydrolase 21)
- NUMB (NUMB endocytic adaptor protein)
- NUP58 (nucleoporin 58)
- OSER1 (oxidative stress responsive serine rich 1)
- PDGFA (platelet derived growth factor subunit A)
- PLAT (plasminogen activator, tissue type)
- PPIF (peptidylprolyl isomerase F)
- PPP1R18 (protein phosphatase 1 regulatory subunit 18)
- PPP3CB (protein phosphatase 3 catalytic subunit beta)
- PRKAB2 (protein kinase AMP-activated non-catalytic subunit beta 2)
- PRKAR1A (protein kinase cAMP-dependent type I regulatory subunit alpha)
- PSMD1 (proteasome 26S subunit, non-ATPase 1)
- PTGES (prostaglandin E synthase)
- RBBP4 (RB binding protein 4, chromatin remodeling factor)
- RFX7 (regulatory factor X7)
- S100PBP (S100P binding protein)
- SESN2 (sestrin 2)
- SETD5 (SET domain containing 5)
- SH3PXD2B (SH3 and PX domains 2B)
- SIMC1 (SUMO interacting motifs containing 1)
- SLC11A2 (solute carrier family 11 member 2)
- SLC38A1 (solute carrier family 38 member 1)
- SLC39A14 (solute carrier family 39 member 14)
- SLC7A11 (solute carrier family 7 member 11)
- SON (SON DNA and RNA binding protein)
- SPCS3 (signal peptidase complex subunit 3)
- SPIN1 (spindlin 1)
- STMN1 (stathmin 1)
- STRN (striatin)
- TBL1XR1 (TBL1X/Y related 1)
- TOMM70 (translocase of outer mitochondrial membrane 70)
- TOP2A (DNA topoisomerase II alpha)
- TRIM25 (tripartite motif containing 25)
- TRIO (trio Rho guanine nucleotide exchange factor)
- VCL (vinculin)
- VGLL3 (vestigial like family member 3)
- VPS13A (vacuolar protein sorting 13 homolog A)
- ZMYM1 (zinc finger MYM-type containing 1)
